# MetR regulon

Organism: Ralstonia eutropha H16
Source: RegPrecise 3
Regulator type: Transcription factor
Size: 2 genes in 2 operons
Method: comparative genomics reconstruction; positions are relative to the first gene's start codon

Regulated operons:
Operon metR
  Site: TATGAATGAGTTTCATA at -51 (score 5.7)
  metR (H16_B1580): Homocysteine-responsive transcriptional regulator of methionine metabolism, LysR family
Operon metE
  Site: TATGAAACTCATTCATA at -96 (score 5.7)
  metE (H16_B1581): 5-methyltetrahydropteroyltriglutamate--homocysteine methyltransferase (EC 2.1.1.14)

Biological process: Methionine biosynthesis
Effector: Homocysteine
Regulator family: LysR
Regulator locus tag: H16_B1580
Regulog: MetR - Ralstonia
